ROBO2 (Homo sapiens): relations recorded in Comparative Toxicogenomics Database
Gene-to-gene relations here were derived automatically, often by joining two papers through a shared chemical. They need not mean that one gene acts on the other.

ROBO2 has its expression controlled by NOG [PMID 27188386].
ROBO2 is affected by (-)-citrinin [PMID 36460223]; 4,4'-sulfonyldiphenol [PMID 31601247]; 8-Br-cAMP [PMID 22079614]; Aflatoxin B2 alpha [PMID 30157460]; CGP 52608 [PMID 28238834]; O-methyleugenol [PMID 32234424]; acrylamide [PMID 28959563, 32763439]; aflatoxin B1 [PMID 30157460, 32234424]; all-trans-retinoic acid [PMID 21934132, 33167477]; aluminium sulfate (anhydrous) [PMID 15961160]; aristolochic acid A [PMID 30381256, 33212167]; belinostat [PMID 26272509, 27188386]; benzo[a]pyrene [PMID 27901495, 30157460]; benzo[a]pyrene diol epoxide I [PMID 20382639]; benzo[e]pyrene [PMID 30157460]; bisphenol A [PMID 29275510, 30816183, 31601247]; bisphenol F [PMID 31601247]; dioxygen [PMID 24236059]; dorsomorphin [PMID 27188386]; entinostat [PMID 26272509, 27188386]; ethylparaben [PMID 37690743]; fulvestrant [PMID 31601247]; hydralazine [PMID 17183730]; methapyrilene [PMID 30157460]; methylmercury chloride [PMID 28001369].
ROBO2 is affected by nickel atom [PMID 24768652, 25583101]; p-chloromercuribenzoic acid [PMID 27188386]; panobinostat [PMID 27188386]; paracetamol [PMID 29067470]; phenylmercury acetate [PMID 26272509, 27188386]; sodium arsenite [PMID 29301061, 36209798]; sunitinib [PMID 31533062]; trichostatin A [PMID 24935251]; triclosan [PMID 30510588]; valproic acid [PMID 17183730, 23179753, 24383497, 25979313, 26272509, 27188386 and 1 more].
ROBO2 is in a complex with RORA.